probable binding protein component of ABC transporter (PA2204)

Organism: Pseudomonas aeruginosa PAO1
Location: Periplasmic
General function: transport
Specific function: transporter activity

Gene Ontology:
Function: transporter activity
Process: transport